MIR194-1 (microRNA 194-1)
Signalling relations curated in SPIKE. Organism: Homo sapiens.

- Upstream: TP53 activates (+) MIR194-1 by transcription regulation [Suzuki 2011, PMID 20876186] [Pichiorri 2010, PMID 20951946]